lavendiol biosynthetic gene cluster from Streptomyces lavendulae (MIBiG BGC0001916)

Organism: Streptomyces lavendulae (NCBI taxon 1914)
Biosynthetic class: PKS
Locus: LC330869.1
Annotation: completeness unknown, quality questionable, entry retired (Duplicate of BGC0001649).

Compounds
- lavendiol: bioactivity: surfactant

Genes, in cluster order
- BBA84052.1: hypothetical protein
- BBA84053.1: transposase. predicted role: other
- BBA84054.1: transposase. predicted role: other
- BBA84055.1: SAM-dependent methyltransferase. predicted role: biosynthetic, additional; domains PCMT
- BBA84056.1: hypothetical protein
- BBA84057.1: hypothetical protein
- BBA84058.1: hypothetical protein
- BBA84059.1: lipoprotein
- BBA84060.1: phosphopantetheinyl transferase. predicted role: biosynthetic, additional; domain order ACPS
- BBA84061.1: type II thioesterase. predicted role: biosynthetic, additional; domain order Thioesterase
- BBA84062.1: cytochrome p450. predicted role: biosynthetic, additional; domains p450
- BBA84063.1: amine oxidase
- BBA84064.1: NAD-dependent oxidoreductase. predicted role: biosynthetic, additional
- BBA84065.1: DUF4440 domain-containing protein
- BBA84066.1: FAD-binding monooxygenase. predicted role: biosynthetic, additional
- lavC (BBA84067.1): type I polyketide synthase. predicted role: biosynthetic; domain order PKS_Docking_Nterm - PKS_KS(Modular-KS) - PKS_AT - PKS_KR - ACP - TD
- lavB (BBA84068.1): type I polyketide synthase. predicted role: biosynthetic; domain order PKS_Docking_Nterm - PKS_KS(Modular-KS) - PKS_AT - PKS_KR - ACP - PKS_Docking_Cterm
- BBA84069.1: aminotransferase. predicted role: biosynthetic, additional; domain order Aminotran_3
- lavA (BBA84070.1): type I polyketide synthase. predicted role: biosynthetic; domain order PKS_KS(Hybrid-KS) - ACP - PKS_KS(Modular-KS) - PKS_AT - PKS_DH - PKS_KR - ACP - PKS_KS(Modular-KS) - PKS_AT - PKS_DH - PKS_KR - ACP - PKS_KS(Modular-KS) - PKS_AT - PKS_DH - PKS_KR - ACP
- BBA84071.1: nuclear transport factor 2-family protein. predicted role: biosynthetic, additional; domains PF07366
- BBA84072.1: SARP-family transcriptional regulator. predicted role: regulatory
- BBA84073.1: XRE-family transcriptional regulator
- BBA84074.1: hypothetical protein
- BBA84075.1: membrane protein
- BBA84076.1: hypothetical protein
- BBA84077.1: pyridine nucleotide-disulfide oxidoreductase. predicted role: biosynthetic, additional
- BBA84078.1: hypothetical protein
- BBA84079.1: GCN5 family acetyltransferase. predicted role: biosynthetic, additional
- BBA84080.1: UDP-glucose 4-epimerase. predicted role: biosynthetic, additional; domains RmlD_sub_bind
- BBA84081.1: dehydrogenase. predicted role: biosynthetic, additional
- BBA84082.1: ATPase

References: PMID 29255990

See also: BGC0001649